# Fzd3 (frizzled class receptor 3)

Organism: Mus musculus
Source: PhosphoSitePlus regulatory sites

Modified sites with a known effect (7):
- S509 phosphorylation: KTCFEWAsFFHGRRK | domain Frizzled | function: receptor internalization, inhibited; phosphorylation | process: endocytosis, inhibited | note: enhances PCP signaling, regulating c-Jun phosphorylation, and affecting growth cone guidance | PMID 21316586
- T542 phosphorylation: SLLRDPNtPIIRKSR | function: receptor internalization, inhibited; phosphorylation | process: endocytosis, inhibited | note: enhances PCP signaling, regulating c-Jun phosphorylation, and affecting growth cone guidance | PMID 21316586
- T563 phosphorylation: TSTHASStQLAMVDD | function: receptor internalization, inhibited; phosphorylation | process: endocytosis, inhibited | note: enhances PCP signaling, regulating c-Jun phosphorylation, and affecting growth cone guidance | PMID 21316586
- S577 phosphorylation: DQRSKAGsVHSKVSS | function: receptor internalization, inhibited; phosphorylation | process: endocytosis, inhibited | note: enhances PCP signaling, regulating c-Jun phosphorylation, and affecting growth cone guidance | PMID 21316586
- S588 phosphorylation: KVSSYHGsLHRSRDG | function: receptor internalization, inhibited; phosphorylation | process: endocytosis, inhibited | note: enhances PCP signaling, regulating c-Jun phosphorylation, and affecting growth cone guidance | PMID 21316586
- S625 phosphorylation: TDHSRHSsSHRLNEQ | function: receptor internalization, inhibited; phosphorylation | process: endocytosis, inhibited | note: enhances PCP signaling, regulating c-Jun phosphorylation, and affecting growth cone guidance | PMID 21316586
- S637 phosphorylation: NEQSRHSsIRDLSNN | function: receptor internalization, inhibited; phosphorylation | process: endocytosis, inhibited | note: enhances PCP signaling, regulating c-Jun phosphorylation, and affecting growth cone guidance | PMID 21316586

Protein type: GPCR, Fz/Smo family; Membrane protein, integral; Membrane protein, multi-pass; Receptor, GPCR
UniProt: Q61086
